MNXR174631: Mg2+-ATPase

Reaction: H(+) [side 1] + ADP [side 1] + PC(20:2(11Z,14Z)/18:3(9Z,12Z,15Z)) [side 2] + phosphate [side 1] = ATP [side 1] + PC(20:2(11Z,14Z)/18:3(9Z,12Z,15Z)) [side 1] + H2O [side 1]
Mass and charge balanced. Transport between compartments.
Compounds:
- H(+) (MNXM1; mnx:PROTON), H, charge 1, SMILES [H+]
- ADP (MNXM40333; chebi:456216), C10H12N5O10P2, charge -3, SMILES NC1=NC=NC2=C1N=CN2[C@@H]1O[C@H](COP(=O)([O-])OP(=O)([O-])[O-])[C@@H](O)[C@H]1O
- PC(20:2(11Z,14Z)/18:3(9Z,12Z,15Z)) (MNXM70074; chebi:89085), C46H82NO8P, charge 0, SMILES CC/C=C\C/C=C\C/C=C\CCCCCCCC(=O)O[C@H](COC(=O)CCCCCCCCC/C=C\C/C=C\CCCCC)COP(=O)([O-])OCC[N+](C)(C)C
- phosphate (MNXM9; chebi:43474), HO4P, charge -2, SMILES [H]OP(=O)([O-])[O-]
- ATP (MNXM3; chebi:30616), C10H12N5O13P3, charge -4, SMILES NC1=NC=NC2=C1N=CN2[C@@H]1O[C@H](COP(=O)([O-])OP(=O)([O-])OP(=O)([O-])[O-])[C@@H](O)[C@H]1O
- H2O (WATER; mnx:WATER), H2O, charge 0, SMILES [H]O[H]
EC numbers: 3.6.3.1 (Transferred entry: 7.6.2.1)

The same reaction in each source database:
- ModelSEED rxn18304 (Mg2+-ATPase; 3.6.3.1-RXN.ce.metaexp.CPD-8376_CPD-8376; ATP phosphohydrolase (phospholipid-flipping); aminophospholipid-transporting ATPase; flippase; phospholipid-translocating ATPase): H2O [inside] + ATP [inside] + 1-(11Z,14Z-eicosadienoyl)-2-(9Z,12Z,15Z-octadecatrienoyl)-sn-glycero-3-phosphocholine [inside] = ADP [inside] + Phosphate [inside] + H+ [inside] + 1-(11Z,14Z-eicosadienoyl)-2-(9Z,12Z,15Z-octadecatrienoyl)-sn-glycero-3-phosphocholine [outside]
